Pathway figure: Innate immune evasion of hepatitis C virus infection
Paper: Hepatitis C virus and antiviral innate immunity: Who wins at tug-of-war?. Da-Rong Yang, et al. World J Gastroenterol. 2015 Apr 7;21(13):3786-3800. PMC4385526, Figure 2
Possible Homo sapiens genes, matched automatically to the figure's text: IFNL3, TYK2, STAT2, IRF3, MAVS, TLR3, IRF9, IFNLR1, IFNAR1, IFNAR2

Caption: Innate immune evasion of hepatitis C virus infection. Multiple strategies to disrupt both IFN induction and response pathways are responsible for chronic hepatitis C virus (HCV) infection during viral infection. Notably, HCV NS3/4A protease cleaves the adaptor proteins MAVS and TRIF, contributing to the blockage of downstream signaling of PKR, RIG-I and TLR3, and prevention of IFN production. HCV E2 and NS5A proteins suppress the function of PKR by direct binding to this kinase. IFN-β and IFN-λ bind to their distinct receptors and induce the formation of IFN-stimulated gene factor-3 (ISGF3), comprising phosphorylated STAT1, STAT2 and IRF9 through the common JAK/STAT pathway. HCV core and other viral proteins inhibit the activation of STAT signaling, and therefore repress the production of ISGs. The function of specific ISG protein is also suppressed by HCV proteins. Additionally, the unfavorable IFNL3 genotype (T/T or C/T) leads to less expression of IFN-λ, which attenuates the antiviral effect of IFN-λ on HCV infection. MT: Mitochondria; ER: Endoplasmic reticulum; ES: Endosome; PAMP: Pathogen-associated molecular pattern; IRES: Internal ribosomal entry site; TLR: Toll-like receptor; IFN: Interferon; MAVS: Mitochondrial antiviral signaling; ISGs: IFN-stimulated genes; TRIF: TIR-domain-containing adaptor-inducing interferon-β.
